BMP2-BRIA complex

Organism: Homo sapiens

Subunits:
Bone morphogenetic protein 2 (BMP2, UniProt P12643). Induces cartilage and bone formation
Bone morphogenetic protein 4 (BMP4, UniProt P12644). Induces cartilage and bone formation. Also act in mesoderm induction, tooth development, limb formation and fracture repair. Acts in concert with PTHLH/PTHRP to stimulate ductal outgrowth during embryonic mammary development and to inhibit hair follicle induction (By similarity).
Bone morphogenetic protein receptor type-1A (BMPR1A, UniProt P36894), EC 2.7.11.30. On ligand binding, forms a receptor complex consisting of two type II and two type I transmembrane serine/threonine kinases. Type II receptors phosphorylate and activate type I receptors which autophosphorylate, then bind and activate SMAD transcriptional regulators. Receptor for BMP-2 and BMP-4